PCI-45227
Homo sapiens, Comparative Toxicogenomics Database, MeSH C000602566

Interactions in context:
- CYP3A4 protein results in increased abundance of PCI-45227 (PMID 34153224)
- [CYP3A4 protein results in increased metabolism of ibrutinib] which results in increased abundance of PCI-45227 (PMID 34153224)
